# LexA regulon

Organism: Actinosynnema mirum DSM 43827
Source: RegPrecise 3
Regulator type: Transcription factor
Regulation mode: repressor
Size: 12 genes in 8 operons
Method: comparative genomics reconstruction; positions are relative to the first gene's start codon

Regulated operons:
Operon lexA
  Site: ACGACCTCGTGCTCGA at -157 (score 3.8)
  lexA (Amir_3974): SOS-response repressor and protease LexA (EC 3.4.21.88)
Operon dprA
  Sites: TCGACCACCCGGTCGT at -87 (score 4.2); TCGAACAGACGTTCGA at -26 (score 5.8)
  dprA (Amir_5585): DNA protecting protein DprA
Operon ruvC-ruvA-ruvB
  Site: TCGAACTGGTGTTCGC at -58 (score 5)
  ruvC (Amir_1692): Crossover junction endodeoxyribonuclease RuvC (EC 3.1.22.4)
  ruvA (Amir_1691): Holliday junction DNA helicase RuvA
  ruvB (Amir_1690): Holliday junction DNA helicase RuvB
Operon lexA
  Sites: TCGAACAACCGTTCGA at -184 (score 5.6); TCGAACGCCCGTGCGA at -168 (score 5.3); TCGAACAGGTGTTTGA at -103 (score 5.6)
  lexA (Amir_1434): SOS-response repressor and protease LexA (EC 3.4.21.88)
Operon gyrB-gyrA
  Site: TCGAACGCGTGTTTGA at -100 (score 5.5)
  gyrB (Amir_2280): Topoisomerase IV, subunit B (EC 5.99.1.-)
  gyrA (Amir_2281): Topoisomerase IV, subunit A (EC 5.99.1.-)
Operon uvrA
  Site: TCGAACATGTGTTCGG at -38 (score 5.6)
  uvrA (Amir_5483): Excinuclease ABC, subunit A
Operon recA-recX
  Sites: CCGACCAGGCGTTGGA at -264 (score 4.2); TCGAACACCTGTTCGG at -151 (score 5.7)
  recA (Amir_1419): Recombinase A
  recX (Amir_1420): Regulatory protein RecX
Operon hsdR
  Site: ACGAATCCGCGTTCGG at 16 (score 4.1)
  hsdR (Amir_0958): Type I restriction-modification system, restriction subunit R (EC 3.1.21.3)

Biological process: SOS response
Effector: DNA damage
Regulator family: LexA
Regulator locus tag: Amir_3974, Amir_1434
Regulog: LexA - Frankineae/Propionibacterineae/Pseudonocardiaceae
